(iso)eugenol O-methyltransferase
Rhea reaction RHEA:17081

Enzyme classification: EC 2.1.1.146, (iso)eugenol O-methyltransferase; EC 2.1.1.279, trans-anol O-methyltransferase
Equation: (E)-isoeugenol + S-adenosyl-L-methionine = (E)-isomethyleugenol + S-adenosyl-L-homocysteine + H(+)
Left side:
- (E)-isoeugenol [trans-isoeugenol]: CHEBI:50545; formula C10H12O2, charge 0; SMILES C/C=C/c1ccc(O)c(OC)c1
- S-adenosyl-L-methionine [S-adenosyl-L-methionine zwitterion]: CHEBI:59789; formula C15H23N6O5S, charge 1; SMILES C[S+](CC[C@H]([NH3+])C(=O)[O-])C[C@H]1O[C@@H](n2cnc3c(N)ncnc32)[C@H](O)[C@@H]1O
Right side:
- (E)-isomethyleugenol [trans-isomethyleugenol]: CHEBI:6877; formula C11H14O2, charge 0; SMILES C/C=C/c1ccc(OC)c(OC)c1
- S-adenosyl-L-homocysteine [S-adenosyl-L-homocysteine zwitterion]: CHEBI:57856; formula C14H20N6O5S, charge 0; SMILES Nc1ncnc2c1ncn2[C@@H]1O[C@H](CSCC[C@H]([NH3+])C(=O)[O-])[C@@H](O)[C@H]1O
- H(+) [hydron]: CHEBI:15378; formula H, charge 1; SMILES [H+]
Reaction SMILES (left to right): C/C=C/C1=CC=C(O)C(OC)=C1.C[S+](CC[C@H]([NH3+])C(=O)[O-])C[C@H]1O[C@@H](N2C=NC3=C2N=CN=C3N)[C@H](O)[C@@H]1O>>C/C=C/C1=CC(OC)=C(OC)C=C1.NC1=NC=NC2=C1N=CN2[C@@H]1O[C@H](CSCC[C@H]([NH3+])C(=O)[O-])[C@@H](O)[C@H]1O.[H+]
Status: approved, chemically balanced.
Gene Ontology function: GO:0050630 (iso)eugenol O-methyltransferase activity
Cross-references: MetaCyc 2.1.1.146-RXN; KEGG R07240

Enzymes curated in Swiss-Prot (5 proteins, 4 organisms):
- Ocimum basilicum (Sweet basil): EOMT1, Eugenol O-methyltransferase (Q93WU2; experimental; PMID:11884690); CVOMT1, Chavicol O-methyltransferase (Q93WU3; experimental; PMID:11884690)
- Pimpinella anisum (Anise) (Anisum vulgare): AIMT1, Trans-anol O-methyltransferase 1 (B8RCD3; experimental; PMID:18987218)
- Sorghum bicolor (Sorghum) (Sorghum vulgare): EOMT, Eugenol O-methyltransferase (A8QW52; experimental; PMID:17998204)
- Clarkia breweri (Fairy fans) (Eucharidium breweri): IEMT1, (Iso)eugenol O-methyltransferase (O04385)

Literature: PMID:18987218, PMID:17998204, PMID:9439593, PMID:16233496, PMID:9159948, PMID:11884690
